RASSF1: pathway-derived functional interactions
Reactome functional interaction network. Organism: Homo sapiens.

- RASSF1 inhibits (-) [inhibition] MDM2.
- RASSF1 inhibits (-) and is acted on by [activation, inhibition] DAXX, USP7.
- RASSF1 is acted on by [expression control] E2F1.